tRNA pseudouridine31 synthase
EC 5.4.99.42
Class: Isomerases > Intramolecular transferases > Transferring other groups
Systematic name: tRNA-uridine31 uracil mutase
Also called: Pus6p

[Reaction]
- tRNA uridine31 = tRNA pseudouridine31

[Substrates]
- tRNA uridine31

[Products]
- tRNA pseudouridine31

[Comment]
- The enzyme specifically acts on uridine31 in tRNA.

[Orthologs]
- tRNA pseudouridine31 synthase (PUS6, K15453): budding yeast PUS6

[History]
- EC 5.4.99.42 created 2011

[References]
- Ansmant I et al. Identification and characterization of the tRNA:Psi 31-synthase (Pus6p) of Saccharomyces cerevisiae. J Biol Chem 276:34934-40 (2001) PMID:11406626
